Pathway figure: General flavonoid biosynthetic pathway adapted from Bowsher, et
Paper: Transcriptome profiling shows gene regulation patterns in a flavonoid pathway in response to exogenous phenylalanine in Boesenbergia rotunda cell culture. Noor Diyana Md-Mustafa, et al. BMC Genomics. 2014;15(1):984. PMC4289260, F7
Candidate Homo sapiens genes, from OCR of the figure and alias matching: PAM, LRIT1, SHCBP1, LYST, PTPRF

Caption: General flavonoid biosynthetic pathway adapted from Bowsher, et . al ., 2008 []. The pathway showing synthesis of major flavonoid groups which include chalcones, flavanones, flavones, flavan-4-ols, flavan-3-ols, flavanols, isoflavones and anthocyanins. Panduratin A, a chalcone-derived compound was proposed to derive from pinocembrin chalcone with dotted arrows. Abbreviations: PAL, phenylalanine ammonia lyase; C4H, cinnamate-4-hydroxylase; 4CL, 4-coumaroyl:coenzyme A ligase; CHS, chalcone synthase; CHI, chalcone isomerase; FS1/FS2, flavone synthase 1 and 2; IFS, isoflavone synthase; DFR, dihydroflavonol 4-reductase; F3H, flavanone-3-hydroxylase; FLS, flavonol synthase; ANS, anthocyanidin synthase; LAR, leucoanthocyanidin reductase and ANR, anthocyanidin reductase. Green box indicate that the unigenes mapped to the corresponding enzymes. The green boxes with green border consist of both up- and down-regulated unigene while green box with red border indicate down-regulated unigene. Brown border indicate that there were no unigene mapped to the corresponding enzymes, whereas the dotted borders indicate that the enzyme or the entire isoflavonoid pathway does not exist in Boesenbergia rotunda.
